CprS cationic peptide resistance sensor (cprS, PA3078)

Organism: Pseudomonas aeruginosa PAO1
Location: Cytoplasmic Membrane
General function: signal transduction
Specific function: phosphorelay sensor kinase activity, signal transducer activity